SRC group
Mus musculus, Phospho.ELM

Substrates and sites (1):
- Q9Z1S8: Y193 PTLSTSAPQEYLYLHQCISRR; Y603 APKKSTGSVDYLALDFQPGSP; PMID 12819203, 9885561
